Aggrecan-Cleavage-products (cpd22317) in ModelSEED biochemistry

Synonyms: an aggrecan cleavage product

MetaCyc Aggrecan-Cleavage-products

Formed in:
- Aggrecan <=> Aggrecan-Cleavage-products (rxn22060, EC 3.4.24.82)
- H2O + Aggrecan <=> Aggrecan-Cleavage-products (rxn46281, EC 3.4.24.82)